Ortholog: putative tricarboxylic transport membrane protein
KEGG ortholog K07793
Symbol: tctA

## Pathways
* Two-component system (map02020)

## Functional classification
* KEGG Orthology (KO) > Brite Hierarchies > Protein families: signaling and cellular processes > Transporters
* Transporters > Other transporters > Electrochemical potential-driven transporters

## Genes in model organisms
* Pseudomonas aeruginosa PAO1: PA0752, PA2207

## Cross-references
* COG: COG3333
* TC: 2.A.80.1
